Ortholog: hydrogen peroxide-dependent heme synthase
KEGG ortholog K25033
Symbol: chdC, hemQ
EC: 1.3.98.5

[Reactions catalysed]
* Fe-coproporphyrin III + 2 Hydrogen peroxide <=> Heme + 2 CO2 + 4 H2O (R11522)

[Pathways]
* Porphyrin metabolism (map00860)
* Metabolic pathways (map01100)
* Biosynthesis of secondary metabolites (map01110)
* Biosynthesis of cofactors (map01240)

[Modules]
* Heme biosynthesis, archaea, siroheme => heme (M00847)

[Functional classification]
* Enzymes > 1. Oxidoreductases > 1.3  Acting on the CH-CH group of donors > 1.3.98  With other, known, physiological acceptors > 1.3.98.5  hydrogen peroxide-dependent heme synthase

[Cross-references]
* COG: COG3253 COG2329

[References]
* Kosugi N et al. Growth phenotype analysis of heme synthetic enzymes in a halophilic archaeon, Haloferax volcanii. PLoS One 12:e0189913 (2017) doi:10.1371/journal.pone.0189913
